Pathway figure: LRRC4 as a tumor suppressor in glioblastoma
Paper: The D Domain of LRRC4 anchors ERK1/2 in the cytoplasm and competitively inhibits MEK/ERK activation in glioma cells. Zeyou Wang, et al. J Hematol Oncol. 2016;9:130. PMC5123285, Fig. 8
Candidate Homo sapiens genes, from OCR of the figure and alias matching: EGF, LRRC4, EGFR, TF

Caption: Schematic diagram of LRRC4 as a tumor suppressor in glioblastoma. The MEK/ERK/MAPK pathway is one of the most frequently aberrantly activated signaling pathways, and LRRC4 is an important tumor suppressor and has decreased expression in glioblastoma. Ectopic expression of LRRC4 abrogates the MEK1/2-ERK1/2 interaction. LRRC4 competitively inhibits the binding of ERK1/2 with MEK1/2 and prevents the phosphorylation of ERK1/2 and nucleus translocation. This further suppresses the ERK-mediated activation of the downstream transcripts to inhibit cell proliferation and invasion. In glioblastoma, the decrease or loss of LRRC4 failed to block the ERK 1/2-MEK 1/2 interaction and prevents MEK1/2 activation of ERK1/2
